Regulon: SoxR regulon
Species: Sphingopyxis alaskensis RB2256
Database: RegPrecise 3
Biological process: Superoxide stress response
Effector: Paraquat
Regulator family: MerR
Regulator locus tag: Sala_2165
Regulog: SoxR - Sphingomonadales
Regulator type: Transcription factor
Regulation mode: activator (repressor)
Size: 3 genes in 2 operons
Method: comparative genomics reconstruction; positions are relative to the first gene's start codon

Regulated operons:
Operon PF00903
  Site: ATCTGAACCTCACTTCAGCT at -61 (score 4.4)
  PF00903 (Sala_2166): Glyoxalase/bleomycin resistance protein/dioxygenase
Operon nhoA-Sala_2372
  Site: ACCTCCACTGCACTTGAGCT at -60 (score 5.3)
  nhoA (Sala_2373): N-hydroxyarylamine O-acetyltransferase (EC 2.3.1.118)
  Sala_2372: Sulfotransferase
